Ortholog: aldehyde dehydrogenase family 7 member A1
KEGG ortholog K14085
Symbol: ALDH7A1
EC: 1.2.1.31, 1.2.1.8, 1.2.1.3

[Reactions catalysed]
* Aldehyde + NAD+ + H2O <=> Fatty acid + NADH + H+ (R00631)
* Acetaldehyde + NAD+ + H2O <=> Acetate + NADH + H+ (R00710)
* 3-Aminopropanal + NAD+ + H2O <=> beta-Alanine + NADH + H+ (R00904)
* D-Glyceraldehyde + NAD+ + H2O <=> D-Glycerate + NADH + H+ (R01752)
* 4-Aminobutyraldehyde + NADP+ + H2O <=> 4-Aminobutanoate + NADPH + H+ (R01986)
* 4-Aminobutyraldehyde + NAD+ + H2O <=> 4-Aminobutanoate + NADH + H+ (R02549)
* Betaine aldehyde + NAD+ + H2O <=> Betaine + NADH + 2 H+ (R02565)
* Betaine aldehyde + NADP+ + H2O <=> Betaine + NADPH + 2 H+ (R02566)
* Indole-3-acetaldehyde + NAD+ + H2O <=> Indole-3-acetate + NADH + H+ (R02678)
* 2-Propynal + NAD+ + H2O <=> Propynoate + NADH + H+ (R02940)
* D-Glucuronolactone + NAD+ + 2 H2O <=> D-Glucarate + NADH + H+ (R02957)
* L-2-Aminoadipate 6-semialdehyde + NAD+ + H2O <=> L-2-Aminoadipate + NADH + H+ (R03102)
* L-2-Aminoadipate 6-semialdehyde + NADP+ + H2O <=> L-2-Aminoadipate + NADPH + H+ (R03103)
* 4-Trimethylammoniobutanal + NAD+ + H2O <=> 4-Trimethylammoniobutanoate + NADH + H+ (R03283)
* (S)-Methylmalonate semialdehyde + NAD+ + H2O <=> Methylmalonate + NADH + H+ (R03869)
* Imidazole-4-acetaldehyde + NAD+ + H2O <=> Imidazole-4-acetate + NADH + H+ (R04065)
* 3alpha,7alpha-Dihydroxy-5beta-cholestan-26-al + NAD+ + H2O <=> 3alpha,7alpha-Dihydroxy-5beta-cholestanate + NADH + H+ (R04506)
* 5-Hydroxyindoleacetaldehyde + NAD+ + H2O <=> 5-Hydroxyindoleacetate + H+ + NADH (R04903)
* N4-Acetylaminobutanal + NAD+ + H2O <=> 4-Acetamidobutanoate + NADH + H+ (R05050)

[Pathways]
* Glycolysis / Gluconeogenesis (map00010)
* Ascorbate and aldarate metabolism (map00053)
* Fatty acid degradation (map00071)
* Glycine, serine and threonine metabolism (map00260)
* Valine, leucine and isoleucine degradation (map00280)
* Lysine degradation (map00310)
* Arginine and proline metabolism (map00330)
* Histidine metabolism (map00340)
* Tryptophan metabolism (map00380)
* beta-Alanine metabolism (map00410)
* Glycerolipid metabolism (map00561)
* Pyruvate metabolism (map00620)
* One carbon pool by folate (map00670)
* Metabolic pathways (map01100)
* Biosynthesis of secondary metabolites (map01110)
* Microbial metabolism in diverse environments (map01120)
* Alcoholic liver disease (map04936)

[Modules]
* Lysine degradation, lysine => saccharopine => acetoacetyl-CoA (M00032)
* GABA biosynthesis, eukaryotes, putrescine => GABA (M00135)
* Betaine biosynthesis, choline => betaine (M00555)

[Diseases]
* Pyridoxine-dependent epilepsy (H01247)
* Early-onset epilepsy (H02696)

[Functional classification]
* Enzymes > 1. Oxidoreductases > 1.2  Acting on the aldehyde or oxo group of donors > 1.2.1  With NAD+ or NADP+ as acceptor > 1.2.1.3  aldehyde dehydrogenase (NAD+)
* Enzymes > 1. Oxidoreductases > 1.2  Acting on the aldehyde or oxo group of donors > 1.2.1  With NAD+ or NADP+ as acceptor > 1.2.1.8  betaine-aldehyde dehydrogenase
* Enzymes > 1. Oxidoreductases > 1.2  Acting on the aldehyde or oxo group of donors > 1.2.1  With NAD+ or NADP+ as acceptor > 1.2.1.31  L-aminoadipate-semialdehyde dehydrogenase

[Genes in model organisms]
* Homo sapiens (human): ALDH7A1
* Mus musculus (house mouse): Aldh7a1
* Drosophila melanogaster (fruit fly): Aldh7A1
* Caenorhabditis elegans (nematode): alh-9
* Arabidopsis thaliana (thale cress): ALDH7B4
* Rattus norvegicus (rat): Aldh7a1
* Danio rerio (zebrafish): aldh7a1
* Oryza sativa japonica (Japanese rice): 4347172

[Cross-references]
* GO: 0004043 0008802 0004029

[References]
* Brocker C et al. Aldehyde dehydrogenase 7A1 (ALDH7A1) is a novel enzyme involved in cellular defense against hyperosmotic stress. J Biol Chem 285:18452-63 (2010) doi:10.1074/jbc.M109.077925
